Slc27a2, solute carrier family 27 (fatty acid transporter), member 2 (Mus musculus)

Lipid-related gene in the LIPID MAPS Proteome Database (LMP000026). Gene ID 26458. UniProt O35488.

Synonyms: ACSVL1; FATP2; VLCS; Vlac; Vlacs
Alternate names: very long-chain acyl-CoA synthetase; FATP-2; THCA-CoA ligase; fatty acid transport protein 2; long-chain-fatty-acid--CoA ligase; solute carrier family 27 member 2; very long-chain-fatty-acid-CoA ligase; fatty-acid-coenzyme A ligase, very long-chain 1; very long-chain acyl-Coenzyme A dehydrogenase synthase
Map Location: 2 F1 2
EC Number: 6.2.1.-
Catalytic Activity: ATP + a long-chain fatty acid + CoA = AMP + diphosphate + an acyl-CoA.
Catalytic Activity: ATP + a very-long-chain carboxylic acid + CoA = AMP + diphosphate + an acyl-CoA.
Function: Acyl-CoA synthetase probably involved in bile acid metabolism. Proposed to activate C27 precurors of bile acids to their CoA thioesters derivatives before side chain cleavage via peroxisomal beta-oxidation occurs. In vitro, activates 3-alpha,7- alpha,12-alpha-trihydroxy-5-beta-cholestanate (THCA), the C27 precursor of cholic acid deriving from the de novo synthesis from cholesterol. Does not utilize C24 bile acids as substrates. In vitro, also activates long- and branched-chain fatty acids and may have additional roles in fatty acid metabolism (By similarity). May be involved in translocation of long-chain fatty acids (LFCA) across membranes. {ECO:0000250, ECO:0000269 PubMed:15699031}.
Similarity: Belongs to the ATP-dependent AMP-binding enzyme family. {ECO:0000305}.
Subcellular Location: Endoplasmic reticulum membrane {ECO:0000250}; Multi-pass membrane protein {ECO:0000250}. Peroxisome membrane {ECO:0000250}; Multi-pass membrane protein {ECO:0000250}. Note=Peripheral membrane associated with the lumenal side of peroxisomes. {ECO:0000250}.
Tissue Specificity: Strong expression in liver and kidney, low expression in brain and testis, no expression in skeletal muscle and spleen. Shows uniform distribution in liver acinus. {ECO:0000269 PubMed:11980911}.
KEGG pathways: Peroxisome; PPAR signaling pathway
Reactome pathways: Synthesis of bile acids and bile salts via 24-hydroxycholesterol
GO function: ATP binding (IEA); fatty acid transporter activity (IDA); long-chain fatty acid-CoA ligase activity (IDA); phytanate-CoA ligase activity (IEA); pristanate-CoA ligase activity (IEA); very long-chain fatty acid-CoA ligase activity (IDA)
GO process: bile acid biosynthetic process (IEA); fatty acid alpha-oxidation (IEA); fatty acid beta-oxidation (IEA); fatty acid transport (IDA); long-chain fatty acid import (IEA); long-chain fatty acid metabolic process (IDA); methyl-branched fatty acid metabolic process (IEA); very long-chain fatty acid catabolic process (IMP); very long-chain fatty acid metabolic process (IDA)
GO component: endoplasmic reticulum (IDA); endoplasmic reticulum lumen (ISS); extracellular vesicular exosome (IEA); integral component of endoplasmic reticulum membrane (IEA); integral component of peroxisomal membrane (ISS); mitochondrion (IDA); peroxisome (IDA)
Domains: AMP-binding enzyme C-terminal domain; AMP-binding, conserved site; AMP-dependent synthetase/ligase